Relations of Homo sapiens RAP1B in PhosphoSitePlus, through Pathway Commons

RAP1B has its phosphorylation controlled by PRKACA [PMID 1551424, 8463283, 19651783, 27760305, 29618512]; PRKG1 [PMID 1551424, 8463283, 19651783, 27760305, 29618512].